Reaction: 2-methoxy-6-(all-trans-octaprenyl)phenol + O2 + NADPH = 6-methoxy-2-all-trans-octaprenyl-1,4-benzoquinone + NADP(+) + H2O
Not balanced or not checked.

The same reaction in each source database:
- ModelSEED: NADPH + O2 + 2-Octaprenyl-6-methoxyphenol = H2O + NADP + H+ + 2-Octaprenyl-6-methoxy-1,4-benzoquinone

Names: R04989
EC numbers: 1.14.13.-
Source identifiers: ModelSEED rxn03396
MetaNetX MNXR109273
